L-isoleucine biosynthesis in Methylibium petroleiphilum (strain ATCC BAA-1232 / LMG 22953 / PM1)

Class: Amino-acid biosynthesis

Sub-pathway: L-isoleucine from 2-oxobutanoate
Step 2 of 4: Ketol-acid reductoisomerase (NADP(+)), gene ilvC (Mpe_A2103), UniProt A2SHM0, EC 1.1.1.86
  (2R)-2,3-dihydroxy-3-methylbutanoate + NADP(+) = (2S)-2-acetolactate + NADPH + H(+) [RHEA:22068]
  (2R,3R)-2,3-dihydroxy-3-methylpentanoate + NADP(+) = (S)-2-ethyl-2-hydroxy-3-oxobutanoate + NADPH + H(+) [RHEA:13493]
  Cofactors: Mg(2+)
  Function: Involved in the biosynthesis of branched-chain amino acids (BCAA). Catalyzes an alkyl-migration followed by a ketol-acid reduction of (S)-2-acetolactate (S2AL) to yield (R)-2,3-dihydroxy-isovalerate. In the isomerase reaction, S2AL is rearranged via a Mg-dependent methyl migration to produce 3-hydroxy-3-methyl-2-ketobutyrate (HMKB). In the reductase reaction, this 2-ketoacid undergoes a metal-dependent reduction by NADPH to yield (R)-2,3-dihydroxy-isovalerate.
  Evidence for the pathway: by sequence model
Step 3 of 4: Dihydroxy-acid dehydratase, gene ilvD (Mpe_A1387), UniProt A2SFL0, EC 4.2.1.9
  (2R)-2,3-dihydroxy-3-methylbutanoate => 3-methyl-2-oxobutanoate + H2O [RHEA:24809]
  (2R,3R)-2,3-dihydroxy-3-methylpentanoate => (S)-3-methyl-2-oxopentanoate + H2O [RHEA:27694]
  Cofactors: [2Fe-2S] cluster, Mg(2+)
  Evidence for the pathway: by sequence model
